Hcfc2 (MGI:MGI:1915183)
Organism: Mus musculus
Type: Gene Ontology causal activity model

Annotated activities:
- Hcfc2 acts causally upstream of or within immune response involved in response to exogenous dsRNA (occurs in cellular_component; occurs in macrophage) [mutant phenotype: PMID 28970238]
- Hcfc2 acts causally upstream of or within antiviral innate immune response [mutant phenotype: PMID 28970238]
- Hcfc2 acts causally upstream of or within regulation of RNA polymerase II regulatory region sequence-specific DNA binding (primary input Irf1; primary input Irf2) [mutant phenotype: PMID 28970238]
- Hcfc2 acts causally upstream of or within regulation of toll-like receptor 3 signaling pathway (occurs in cellular_component; occurs in macrophage) [mutant phenotype: PMID 28970238]
- Hcfc2 has transcription coregulator activity; part of regulation of transcription by RNA polymerase II [mutant phenotype: PMID 28970238]
- Hcfc2 has transcription factor binding; input Irf1; input Irf2 [sequence orthology: PMID 28970238]